An enzyme

Name of this enzyme: Transferred to 1.14.14.32
EC 4.1.2.30
Class: Lyases > Carbon-carbon lyases > Aldehyde-lyases

## Comment
Transferred entry: 17alpha-hydroxyprogesterone aldolase. Now EC 1.14.14.32, 17alpha-hydroxyprogesterone deacetylase

## History
EC 4.1.2.30 created 1976, deleted 2016
